C11ORF54: pathway-derived functional interactions
Reactome functional interaction network. Organism: Homo sapiens.

C11ORF54 is acted on by [expression control] BRCA1, MYC, TAF1.